MNXR131359: reaction in the MetaNetX namespace

Reaction: L-2-Chloropropanoate (MNXM732047) [side 1] = L-2-Chloropropanoate (MNXM732047) [side 2]
Mass and charge balanced. Transport between compartments.

The same reaction in each source database:
- SABIO-RK 12473: L-2-Chloropropanoate [inside] <=> L-2-Chloropropanoate [outside]
